MNXR155828: Diadinoxanthin synthase

Reaction: Diadinoxanthin + H2O = Neoxanthin
Not balanced or not checked.
Compounds:
- Diadinoxanthin (MNXM1092883; biggM:diadinx)
- H2O (WATER; mnx:WATER), H2O, charge 0, SMILES [H]O[H]
- Neoxanthin (MNXM734009; biggM:neoxan)

The same reaction in each source database:
- BiGG DIADINX_h (Diadinoxanthin synthase): H2O H2O + Diadinoxanthin = Neoxanthin
